MNXR130043: aldose reductase

Reaction: 4-Methylphenylglyoxal + H(+) + NADPH = 4-Methylbenzoyl methanol + NADP(+)
Mass and charge balanced.
Compounds:
- 4-Methylphenylglyoxal (MNXM164311; sabiorkM:25860), C9H8O2, charge 0, SMILES CC1=CC=C(C(=O)C=O)C=C1
- H(+) (MNXM1; mnx:PROTON), H, charge 1, SMILES [H+]
- NADPH (MNXM738702; chebi:57783), C21H26N7O17P3, charge -4, SMILES NC(=O)C1=CN([C@@H]2O[C@H](COP(=O)([O-])OP(=O)([O-])OC[C@H]3O[C@@H](N4C=NC5=C4N=CN=C5N)[C@H](OP(=O)([O-])[O-])[C@@H]3O)[C@@H](O)[C@H]2O)C=CC1
- 4-Methylbenzoyl methanol (MNXM166415; sabiorkM:25861), C9H10O2, charge 0, SMILES CC1=CC=C(C(=O)CO)C=C1
- NADP(+) (MNXM5; chebi:58349), C21H25N7O17P3, charge -3, SMILES NC(=O)C1=CC=C[N+]([C@@H]2O[C@H](COP(=O)([O-])OP(=O)([O-])OC[C@H]3O[C@@H](N4C=NC5=C4N=CN=C5N)[C@H](OP(=O)([O-])[O-])[C@@H]3O)[C@@H](O)[C@H]2O)=C1
EC numbers: 1.1.1.21 (aldose reductase)

The same reaction in each source database:
- SABIO-RK 10788: H+ + NADPH + 4-Methylphenylglyoxal = NADP+ + 4-Methylbenzoyl methanol
